Isradipine
Canis lupus familiaris, Comparative Toxicogenomics Database, MeSH D017275

Effects on cell and tissue processes:
- Isradipine results in increased vasodilation, in Blood Vessels (PMID 7526071)
